# 5-dehydro-6-demethoxyfumagillol synthase
EC 1.14.14.184
Class: Oxidoreductases > Acting on paired donors, with incorporation or reduction of molecular oxygen > With reduced flavin or flavoprotein as one donor, and incorporation of one atom of oxygen into the other donor
Systematic name: (+)-exo-beta-bergamotene,[reduced NADPH---hemoprotein reductase] oxidoreductase (5-dehydro-6-demethoxyfumagillol-producing)
Also called: fumagillin multifunctional cytochrome P450 monooxygenase; Fma-P450; fmaG (gene name)

Reaction:
- (+)-exo-beta-bergamotene + 2 [reduced NADPH---hemoprotein reductase] + 3 O2 = 5-dehydro-6-demethoxyfumagillol + 2 [oxidized NADPH---hemoprotein reductase] + 3 H2O (overall reaction)
- (1a) (+)-exo-beta-bergamotene + [reduced NADPH---hemoprotein reductase] + O2 = (5R)-hydroxy-(+)-exo-beta-bergamotene + [oxidized NADPH---hemoprotein reductase] + H2O
- (1b) (5R)-hydroxy-(+)-exo-beta-bergamotene + O2 = (3S)-3-[2-methyl-3-(3-methylbut-2-en-1-yl)oxiran-2-yl]-4-methylidenecyclohexan-1-one + H2O
- (1c) (3S)-3-[2-methyl-3-(3-methylbut-2-en-1-yl)oxiran-2-yl]-4-methylidenecyclohexan-1-one + [reduced NADPH---hemoprotein reductase] + O2 = 5-dehydro-6-demethoxyfumagillol + [oxidized NADPH---hemoprotein reductase] + H2O

Reactions in KEGG:
- (+)-exo-beta-Bergamotene + 2 [Reduced NADPH---hemoprotein reductase] + 3 Oxygen <=> 5-Dehydro-6-demethoxyfumagillol + 2 [Oxidized NADPH---hemoprotein reductase] + 3 H2O (R13117)
- (+)-exo-beta-Bergamotene + [Reduced NADPH---hemoprotein reductase] + Oxygen <=> (5R)-Hydroxy-(+)-exo-beta-bergamotene + [Oxidized NADPH---hemoprotein reductase] + H2O (R13118)
- (5R)-Hydroxy-(+)-exo-beta-bergamotene + Oxygen <=> (3S)-3-[2-Methyl-3-(3-methylbut-2-en-1-yl)oxiran-2-yl]-4-methylidenecyclohexan-1-one + H2O (R13119)
- (3S)-3-[2-Methyl-3-(3-methylbut-2-en-1-yl)oxiran-2-yl]-4-methylidenecyclohexan-1-one + [Reduced NADPH---hemoprotein reductase] + Oxygen <=> 5-Dehydro-6-demethoxyfumagillol + [Oxidized NADPH---hemoprotein reductase] + H2O (R13120)

Substrates:
- (+)-exo-beta-bergamotene; [reduced NADPH---hemoprotein reductase]; O2; (5R)-hydroxy-(+)-exo-beta-bergamotene; (3S)-3-[2-methyl-3-(3-methylbut-2-en-1-yl)oxiran-2-yl]-4-methylidenecyclohexan-1-one

Products:
- 5-dehydro-6-demethoxyfumagillol; [oxidized NADPH---hemoprotein reductase]; H2O; (5R)-hydroxy-(+)-exo-beta-bergamotene; (3S)-3-[2-methyl-3-(3-methylbut-2-en-1-yl)oxiran-2-yl]-4-methylidenecyclohexan-1-one

Pathways:
- Biosynthesis of various antibiotics (map00998)
- Metabolic pathways (map01100)
- Biosynthesis of secondary metabolites (map01110)

Comment:
- The enzyme, characterized from the mold Aspergillus fumigatus, catalyses a complex transformation comprising hydroxylation, bicyclic ring-opening, and two epoxidations, generating the sesquiterpenoid core skeleton of fumagillin.

Orthologs:
- 5-dehydro-6-demethoxyfumagillol synthase (AF510, K21295)

History:
- EC 1.14.14.184 created 2022

References:
- Lin HC et al. Generation of complexity in fungal terpene biosynthesis: discovery of a multifunctional cytochrome P450 in the fumagillin pathway. J Am Chem Soc 136:4426-36 (2014) PMID:24568283
